Curated chemical-gene interactions, Comparative Toxicogenomics Database
Organism: organism not stated

The compound results in decreased activity of protein:
- DPP4 (PMID 21388136)

Compound: alanylpyrrolidine-boronic acid (MeSH C107757)
